CoREST-HDAC complex

Organism: Homo sapiens

Subunits:
Lysine-specific histone demethylase 1A (KDM1A, UniProt O60341), EC 1.-.-.-. Histone demethylase that demethylates both 'Lys-4' (H3K4me) and 'Lys-9' (H3K9me) of histone H3, thereby acting as a coactivator or a corepressor, depending on the context. Acts by oxidizing the substrate by FAD to generate the corresponding imine that is subsequently hydrolyzed. Acts as a corepressor by mediating demethylation of H3K4me, a specific tag for epigenetic transcriptional activation. Demethylates both mono- (H3K4me1) and di-methylated (H3K4me2) H3K4me. May play a role in the repression of neuronal genes. Alone, it is unable to demethylate H3K4me on nucleosomes and requires the presence of RCOR1/CoREST to achieve such activity. Also acts as a coactivator of androgen receptor (ANDR)-dependent transcription, by being recruited to ANDR target genes and mediating demethylation of H3K9me, a specific tag for epigenetic transcriptional repression. The presence of PRKCB in ANDR-containing complexes, which mediates phosphorylation of 'Thr- 6' of histone H3 (H3T6ph), a specific tag that prevents demethylation H3K4me, prevents H3K4me demethylase activity of KDM1A. Demethylates di-methylated 'Lys-370' of p53/TP53 which prevents interaction of p53/TP53 with TP53BP1 and represses p53/TP53-mediated transcriptional activation. Demethylates and stabilizes the DNA methylase DNMT1. Required for gastrulation during embryogenesis
Histone deacetylase 1 (HDAC1, UniProt Q13547), EC 3.5.1.98. Responsible for the deacetylation of lysine residues on the N-terminal part of the core histones (H2A, H2B, H3 and H4). Histone deacetylation gives a tag for epigenetic repression and plays an important role in transcriptional regulation, cell cycle progression and developmental events. Histone deacetylases act via the formation of large multiprotein complexes. Deacetylates SP proteins, SP1 and SP3, and regulates their function. Component of the BRG1-RB1-HDAC1 complex, which negatively regulates the CREST-mediated transcription in resting neurons. Upon calcium stimulation, HDAC1 is released from the complex and CREBBP is recruited, which facilitates transcriptional activation. Deacetylates TSHZ3 and regulates its transcriptional repressor activity. Deacetylates 'Lys-310' in RELA and thereby inhibits the transcriptional activity of NF-kappa-B. Deacetylates NR1D2 and abrogates the effect of KAT5-mediated relieving of NR1D2 transcription repression activity. Component of a RCOR/GFI/KDM1A/HDAC complex that suppresses, via histone deacetylase (HDAC) recruitment, a number of genes implicated in multilineage blood cell development. Involved in CIART-mediated transcriptional repression of the circadian transcriptional activator: CLOCK-ARNTL/BMAL1 heterodimer. Required for the transcriptional repression of circadian target genes, such as PER1, mediated by the large PER complex or CRY1 through histone deacetylation.
Histone deacetylase 2 (HDAC2, UniProt Q92769), EC 3.5.1.98. Forms transcriptional repressor complexes by associating with MAD, SIN3, YY1 and N-COR. Interacts in the late S-phase of DNA-replication with DNMT1 in the other transcriptional repressor complex composed of DNMT1, DMAP1, PCNA, CAF1. Deacetylates TSHZ3 and regulates its transcriptional repressor activity
SWI/SNF-related matrix-associated actin-dependent regulator of chromatin subfamily E member 1-related (HMG20B, UniProt Q9P0W2). Required for correct progression through G2 phase of the cell cycle and entry into mitosis. Required for RCOR1/CoREST mediated repression of neuronal specific gene promoters.
PHD finger protein 21A (PHF21A, UniProt Q96BD5). Component of the BHC complex, a corepressor complex that represses transcription of neuron-specific genes in non-neuronal cells. The BHC complex is recruited at RE1/NRSE sites by REST and acts by deacetylating and demethylating specific sites on histones, thereby acting as a chromatin modifier. In the BHC complex, it may act as a scaffold. Inhibits KDM1A-mediated demethylation of 'Lys-4' of histone H3 in vitro, suggesting a role in demethylation regulation.
REST corepressor 1 (RCOR1, UniProt Q9UKL0). Essential component of the BHC complex, a corepressor complex that represses transcription of neuron-specific genes in non-neuronal cells. The BHC complex is recruited at RE1/NRSE sites by REST and acts by deacetylating and demethylating specific sites on histones, thereby acting as a chromatin modifier. In the BHC complex, it serves as a molecular beacon for the recruitment of molecular machinery, including MeCP2 and SUV39H1, that imposes silencing across a chromosomal interval. Plays a central role in demethylation of Lys-4 of histone H3 by promoting demethylase activity of KDM1A on core histones and nucleosomal substrates. It also protects KDM1A from the proteasome. Component of a RCOR/GFI/KDM1A/HDAC complex that suppresses, via histone deacetylase (HDAC) recruitment, a number of genes implicated in multilineage blood cell development and controls hematopoietic differentiation.
Zinc finger protein 217 (ZNF217, UniProt O75362). Binds to the promoters of target genes and functions as repressor. Promotes cell proliferation and antagonizes cell death. Promotes phosphorylation of AKT1 at 'Ser-473'.